Reaction: NADP(+) + shikimate = NADPH
Not balanced or not checked.
Compounds:
- NADP(+) (MNXM5; chebi:58349), C21H25N7O17P3, charge -3, SMILES NC(=O)C1=CC=C[N+]([C@@H]2O[C@H](COP(=O)([O-])OP(=O)([O-])OC[C@H]3O[C@@H](N4C=NC5=C4N=CN=C5N)[C@H](OP(=O)([O-])[O-])[C@@H]3O)[C@@H](O)[C@H]2O)=C1
- shikimate (MNXM602; chebi:36208), C7H9O5, charge -1, SMILES O=C([O-])C1=C[C@@H](O)[C@@H](O)[C@H](O)C1
- NADPH (MNXM738702; chebi:57783), C21H26N7O17P3, charge -4, SMILES NC(=O)C1=CN([C@@H]2O[C@H](COP(=O)([O-])OP(=O)([O-])OC[C@H]3O[C@@H](N4C=NC5=C4N=CN=C5N)[C@H](OP(=O)([O-])[O-])[C@@H]3O)[C@@H](O)[C@H]2O)C=CC1

The same reaction in each source database:
- ModelSEED: NADP + Shikimate = NADPH + H+

Names: shikimate dehydrogenase (NADP(+))
EC numbers: 1.1.1.25 (shikimate dehydrogenase (NADP(+)))
Source identifiers: ModelSEED rxn41056
MetaNetX MNXR183830
